A human disease entry

## Genes
* (POROK1) PMVK (phosphomevalonate kinase)
* (POROK3) MVK (mevalonate kinase)
* (POROK7) MVD (mevalonate diphosphate decarboxylase)
* (POROK8) SLC17A9 (solute carrier family 17 member 9)
* (POROK9) FDPS (farnesyl diphosphate synthase)

## Pathways
* Terpenoid backbone biosynthesis (hsa00900)
* Neuroactive ligand signaling (hsa04082)

## Networks
* Cholesterol biosynthesis (nt06034)
* Neuroactive ligand signaling (nt06544)

Name of this disease: Porokeratosis
KEGG disease H01933
Category: Congenital malformation

Porokeratosis (POROK) is a heterogeneous group of keratinization disorders that exhibit an autosomal dominant mode of inheritance. The histological hallmark that unifies all variants of PK is cornoid lamella, a column of tightly fitted parakeratotic cells. According to the number, size, and distribution of the lesions the following clinical forms of PK have been described; classic porokeratosis of Mibelli (PM), disseminated superficial porokeratosis (DSP), disseminated superficial actinic porokeratosis (DSAP), punctate porokeratosis (PP), porokeratosis palmaris et plantaris disseminata (PPPD), and linear porokeratosis (LP).

## Subgroups
* Disseminated superficial actinic porokeratosis (DSAP/POROK3)

## Classification
* Human diseases in ICD-11 classification > 14 Diseases of the skin > Skin disorders involving specific cutaneous structures > Disorders of the epidermis or epidermal appendages > Disorders of epidermal keratinisation > ED52  Porokeratoses
* Pathway-based classification of diseases > Lipid/glycolipid metabolism > nt06034  Cholesterol biosynthesis
* Pathway-based classification of diseases > Signal transduction > nt06544  Neuroactive ligand signaling

## Cross-references
* ICD-11: ED52
* MeSH: D017499
* OMIM: 175800 614714 616063 616631

## References
* Sertznig P et al. Porokeratosis: present concepts. J Eur Acad Dermatol Venereol 26:404-12 (2012) doi:10.1111/j.1468-3083.2011.04275.x
* Zhang Z et al. Genomic variations of the mevalonate pathway in porokeratosis. Elife 4:e06322 (2015) PMID:26202976 [POROK1 POROK7 POROK9]
* Zhang SQ et al. Exome sequencing identifies MVK mutations in disseminated superficial actinic porokeratosis. Nat Genet 44:1156-60 (2012) PMID:22983302 [POROK3]
* Cui H et al. Exome sequencing identifies SLC17A9 pathogenic gene in two Chinese pedigrees with disseminated superficial actinic porokeratosis. J Med Genet 51:699-704 (2014) PMID:25180256 [POROK8]
